BioModels BIOMD0000000805: Al-Husari2013 - pH and lactate in tumor

Organism: Homo sapiens
Publication: PMID 23340437

The paper describes a model of pH control in tumor. Created by COPASI 4.26 (Build 213)
This model is described in the article: Regulation of tumour intracellular pH: A mathematical model examining the interplay between H and lactate Maymona Al-Husari, Steven D. Webb Journal of Theoretical Biology 322 (2013) 58–71
Abstract: Non-invasive measurements of pH have shown that both tumour and normal cells have intracellular pH (pHi) that lies on the alkaline side of neutrality (7.1–7.2). However, extracellular pH (pHe) is reported to be more acidic in some tumours compared to normal tissues. Many cellular processes and therapeutic agents are known to be tightly pH dependent which makes the study of intracellular pH regulation of paramount importance. We develop a mathematical model that examines the role of various membrane-based ion transporters in tumour pH regulation, in particular, with a focus on the interplay between lactate and H ions and whether the lactate/H symporter activity is sufficient to give rise to the observed reversed pH gradient that is seen is some tumours. Using linear stability analysis and H ions. We extend this analysis using perturbation techniques to specifically examine a rapid change in H-ion concentrations relative to variations in lactate. We then perform a parameter sensitivity analysis to explore solution robustness to parameter variations. An important result from our study is that a reversed pH gradient is possible in our system but for unrealistic parameter estimates—pointing to the possible involvement of other mechanisms in cellular pH gradient reversal, for example acidic vesicles, lysosomes, golgi and endosomes.

Compartments: tme (size 1) NCIT:C94498

Species
- Hi: initial 0.501187; NCIT:C45997. intracellular H+
- He: initial 1; NCIT:C45997. extracellular H+
- Li: initial 0.00125; CHEBI:24996. intracellular lactate
- Le: initial 0.00125; CHEBI:24996. extracellular lactate

Reactions
1. H leak: He <=> Hi
   rate = tme * (lh * He - lh * Hi)
   GO:0034220
2. H antiporter: Hi => He
   rate = tme * H_antiport(f1, Hi, He)
   GO:0034220
3. MCT: Hi + Li => He + Le
   rate = tme * mct(k3, p, Hi, Li, He, Le)
   GO:0034220
4. glycolysis-H: (nothing) => Hi
   rate = tme * glycolysis_H_0(fg, Hi, v, vv, p)
   GO:0061621
5. H+ source: (nothing) => Hi
   rate = tme * Constant_flux__irreversible(d1)
6. removal of H+: He => (nothing)
   rate = tme * removal(p1, v, He)
7. lactate source: (nothing) => Li
   rate = tme * Constant_flux__irreversible(v)
   with v = 1
8. lactate degradation: Li => (nothing)
   rate = tme * k1 * Li
   with k1 = 1
   GO:1903457
9. removal of lactate: Le => (nothing)
   rate = tme * removal(p2, v, Le)
10. glycolysis-L: (nothing) => Li
   modifier: Hi
   rate = tme * glycolysis_L_0(fg, Hi, v, vv)
   GO:0061621

Rules and equations
- pHe = -log10(He) + 7
- pHi = -log10(Hi) + 7

Functions
- removal(pn, v, e) = pn * v * e
- Constant_flux__irreversible(v) = v
- H_antiport(f1, Hi, He) = f1 * (Hi - He) * {1 if Hi > He; otherwise 0}
- mct(k3, f, Hi, Li, He, Le) = k3 * f * (Hi * Li - He * Le)
- glycolysis_H_0(fg, Hi, v, vv, p) = p * 2 * fg / (Hi + 1) * {1 if v > vv; otherwise 0}
- glycolysis_L_0(fg, Hi, v, vv) = 2 * fg / (Hi + 1) * {1 if v > vv; otherwise 0}

Parameters
lh = 0.017174 1; f1 = 17174 1; k3 = 5.4316 1; d1 = 7999.6 1; p1 = 20095 1; p2 = 0.2857 1; fg = 0.2823 1; p = 14000 1; vv = 0.5 1; v = 1.49968 1

Initial assignments
- Hi = 10^(-0.3)
- He = 10^0